Reaction: FADH2 + M_2Methyl_but_2_enoyl_CoA = FAD + (2S)-2-methylbutanoyl-CoA
Not balanced or not checked.

The same reaction in each source database:
- ModelSEED: FAD + H+ + 2-Methylbutyryl-CoA = FADH2 + M_2Methyl_but_2_enoyl_CoA

Names: 2_methylacyl_CoA_dehydrogenase; 2MBCOAD

Source identifiers: ModelSEED rxn11384
MetaNetX MNXR136658
